Type: protein
Organism: Homo sapiens

Curated causal relations that act on it:
- SH3RF1 (E3 ubiquitin-protein ligase SH3RF1) up-regulates [this protein] by binding.
  Evidence (PMID 11416147; Homo sapiens, neuron): One explanation as provided by our model is that mlk3 and dlk interact indirectly via posh with mutual activation when both are wild-type the multidomain protein posh binds to the constitutively active form of rac1, which is known to regulate the activity of mlks, while jip1 binds to mlks and additional components of the jnk pathway and appears to be capable of activating mlks
  Evidence (PMID 12514131; Homo sapiens, neuron): One explanation as provided by our model is that mlk3 and dlk interact indirectly via posh with mutual activation when both are wild-type the multidomain protein posh binds to the constitutively active form of rac1, which is known to regulate the activity of mlks, while jip1 binds to mlks and additional components of the jnk pathway and appears to be capable of activating mlks
- MAPK8IP1 (C-Jun-amino-terminal kinase-interacting protein 1) down-regulates [this protein] by binding.
  Evidence (PMID 11432832; Homo sapiens): Jip inhibits dlk dimerization.

Regulated entity: MAP3K12
Identifier: Q12852
Protein name: Mitogen-activated protein kinase kinase kinase 12